MNXR101438: mycothiol dependent formaldehyde dehydrogenase

Reaction: NADH (MNXM10) + Mycothiol conjugated aldehyde (MNXM97253) = NAD(+) (MNXM8) + Mycothiol conjugated methanol (MNXM97575)
Not balanced or not checked.

The same reaction in each source database:
- BiGG MDFDH: H+ + Nicotinamide adenine dinucleotide - reduced + Mycothiol conjugated aldehyde = Nicotinamide adenine dinucleotide + Mycothiol conjugated methanol
- ModelSEED rxn10805 (mycothiol dependent formaldehyde dehydrogenase; MDFDH): NAD + mycothiol conjugated methanol = NADH + H+ + mycothiol conjugated aldehyde
